Bordbar2011_HumanErythrocyte_MetabolicNetwork (BioModels MODEL1106080000): Tyrosine metabolism
Organism: Homo sapiens
3 reactions and 3 genes.

- S-Adenosyl-L-methionine + Dopamine => 3-Methoxytyramine + S-Adenosyl-L-homocysteine + H+ in the cytoplasm. Dopamine:amet O-methyltransferase (EC 2.1.1.6), encoded by Comt.1 or Comt.2.
- S-Adenosyl-L-methionine + Norepinephrine => S-Adenosyl-L-homocysteine + H+ + L-Normetanephrine in the cytoplasm. S-Adenosyl-L-methionine:catechol O-methyltransferase (EC 2.1.1.6), encoded by Comt.2 or Comt.1.
- Adrenaline + S-Adenosyl-L-methionine => S-Adenosyl-L-homocysteine + H+ + Metanephrine in the cytoplasm. S-Adenosyl-L-methionine:catechol O-methyltransferase (EC 2.1.1.6), encoded by Comtd1.1.